Vezf1 (vascular endothelial zinc finger 1)
Mus musculus, TRRUST v2

Content: regulatory links found by sentence-based text mining and checked by hand

Activated targets (2):
- Edn1 (endothelin 1): PMID 14966113, 11504723
- Stmn1 (stathmin 1): PMID 15031128

Targets, direction not stated (2):
- Morf4l1 (mortality factor 4 like 1): PMID 22308494
- Mrgbp (MRG/MORF4L binding protein): PMID 22308494
